Pathway figure: Evolution of Crassulacean acid metabolism in response to the environment: past, present, and future
Paper: Evolution of Crassulacean acid metabolism in response to the environment: past, present, and future. Karolina Heyduk. Plant Physiol. 2022 Sep;190(1):19-30. PMC9434201, F2

Caption: Possible effects of environmental perturbations on CAM. A, Effects of elevated CO2 concentrations on the four phases of CAM (based on data summarized in ). Filled and unfilled boxes at the bottom represent night and day, respectively. Dashed line showed standard net CO2 uptake curve at ambient CO2 levels, whereas purple and orange lines indicate two possible CAM responses: increase in phase I CO2 uptake (purple) or increase in phases II and IV uptake (orange). B, Schematic showing possible effects of increasing night temperatures on enzymes, malate efflux from the vacuole, and alterations to the carbon cycle in CAM plants. C, Changes to energy demands and dissipation under well-watered and drought-stress conditions for a CAM plant, where CO2 can be supplied either by phase I or phases II and IV. Arrow thickness indicates the amount of flow through that part of the pathway. Drought stress can reduce CO2 uptake and result in an imbalance of energy entering the system versus energy required; excess energy can be dissipated via NPQ and xanthophyll. ATP, adenosine triphosphate; NADP, nicotinamide adenine dinucleotide phosphate.
